Compound: Phosphatidate
KEGG compound C00416
Also called: Phosphatidic acid; 1,2-Diacyl-sn-glycerol 3-phosphate; 3-sn-Phosphatidate

[Properties]
  Formula: C5H7O8PR2

[Reactions]
  Phosphatidylcholine + H2O <=> Phosphatidate + Choline (R01310, EC 3.1.4.4)
  CDP-diacylglycerol + H2O <=> CMP + Phosphatidate (R01797, EC 3.6.1.26)
  CTP + Phosphatidate <=> Diphosphate + CDP-diacylglycerol (R01799, EC 2.7.7.41)
  Phosphatidylethanolamine + H2O <=> Ethanolamine + Phosphatidate (R02051, EC 3.1.4.4)
  Phosphatidate + H2O <=> 1,2-Diacyl-sn-glycerol + Orthophosphate (R02239, EC 3.1.3.4, 3.1.3.81)
  ATP + 1,2-Diacyl-sn-glycerol <=> ADP + Phosphatidate (R02240, EC 2.7.1.107)
  Phosphatidate + CoA <=> 1-Acyl-sn-glycerol 3-phosphate + Acyl-CoA (R02241, EC 2.3.1.51)
  Acyl-CoA + 2-Acyl-sn-glycerol 3-phosphate <=> CoA + Phosphatidate (R02242, EC 2.3.1.52)
  2,3-Dehydroacyl-CoA + 1-Acyl-sn-glycerol 3-phosphate <=> CoA + Phosphatidate (R02760, EC 2.3.1.51)
  Glycoprotein phosphatidylinositol + H2O <=> Phosphatidate + Glycoprotein inositol (R04149, EC 3.1.4.50)
  G00144 + H2O <=> 6-(alpha-D-glucosaminyl)-1D-myo-inositol + Phosphatidate (R06623, EC 3.1.4.50)
  6-(alpha-D-Glucosaminyl)-1-phosphatidyl-1D-myo-inositol + H2O <=> 6-(alpha-D-Glucosaminyl)-1D-myo-inositol + Phosphatidate (R07398, EC 3.1.4.50)
  Acyl-[acyl-carrier protein] + 1-Acyl-sn-glycerol 3-phosphate <=> Acyl-carrier protein + Phosphatidate (R09381, EC 2.3.1.51)
  1,2-Diacyl-sn-glycerol 3-diphosphate + H2O <=> Phosphatidate + Orthophosphate (R09644, EC 3.6.1.75)
  CTP + 1,2-Diacyl-sn-glycerol <=> CDP + Phosphatidate (R09944, EC 2.7.1.174)
  Phosphatidate + H2O <=> 2-Acyl-sn-glycerol 3-phosphate + Fatty acid (R12796, EC 3.1.1.118)

[Pathways]
  Glycerolipid metabolism (map00561)
  Glycerophospholipid metabolism (map00564)
  Metabolic pathways (map01100)
  Biosynthesis of secondary metabolites (map01110)
  cAMP signaling pathway (map04024)
  Phosphatidylinositol signaling system (map04070)
  Phospholipase D signaling pathway (map04072)
  Fc gamma R-mediated phagocytosis (map04666)
  GnRH signaling pathway (map04912)
  Fat digestion and absorption (map04975)
  Pathways in cancer (map05200)
  Pancreatic cancer (map05212)
  Choline metabolism in cancer (map05231)

[Modules]
  Triacylglycerol biosynthesis (M00089)
  Phosphatidylethanolamine (PE) biosynthesis, PA => PS => PE (M00093)

[Classification]
  Compounds with biological roles > Lipids > Phospholipids > Glycerophospholipids
  Lipids > GP  Glycerophospholipids > GP10 Glycerophosphates > GP1001 Diacylglycerophosphates

[Comment]
  Generic compound in reaction hierarchy

[Cross-references]
  PubChem: 3706
  ChEBI: 16337
